MNXR118076: cocaine methylesterase

Reaction: cocaine (MNXM1104184) + H2O (WATER) = H(+) (MNXM1) + methanol (MNXM729799) + ecgonine benzoate (MNXM737557)
Mass and charge balanced.
Compounds:
- cocaine (MNXM1104184; chebi:60056), C17H22NO4, charge 1, SMILES COC(=O)[C@H]1[C@@H](OC(=O)C2=CC=CC=C2)C[C@@H]2CC[C@H]1[NH+]2C
- H2O (WATER; mnx:WATER), H2O, charge 0, SMILES [H]O[H]
- H(+) (MNXM1; mnx:PROTON), H, charge 1, SMILES [H+]
- methanol (MNXM729799; chebi:17790), CH4O, charge 0, SMILES [H]OC([H])([H])[H]
- ecgonine benzoate (MNXM737557; chebi:41001), C16H19NO4, charge 0, SMILES CN1[C@H]2CC[C@@H]1[C@@H](C(=O)O)[C@@H](OC(=O)C1=CC=CC=C1)C2
EC numbers: 3.1.1; 3.1.1.-

The same reaction in each source database:
- MetaCyc RXN-13424: cocaine + H2O => benzoylecgonine + methanol + H+
- ModelSEED rxn23665 (cocaine methylesterase; RXN-13424.c): H2O + Cocaine = H+ + Methanol + Benzoylecgonine
